Key Role of the WNT/Beta-Catenin Pathway in Metabolic Reprogramming in Cancers under Normoxic Conditions
The Key Role of the WNT/β-Catenin Pathway in Metabolic Reprogramming in Cancers under Normoxic Conditions. Alexandre Vallée, et al. Cancers (Basel). 2021 Nov;13(21):5557. PMC8582658, F2

The WNT/β-catenin pathway and the Warburg effect. WNT ligands bind with the Frizzled/LRP 5/6 receptor complex, leading to LRP phosphorylation of the AXIN/APC/GSK-3β complex. β-catenin accumulates in the cytoplasm to translocate to the nucleus. The WNT-process transcription activity is then stimulated. MCT-1 enhances lactate release out of the cell. The stimulation of the PI3K/Akt pathway is associated with the activation of the glucose process. Increased levels of aerobic glycolysis are associated with higher lactate production and a decrease in mitochondrial respiration. HIF-1α activation leads to the cytoplasmic pyruvate being shunted into lactate by MDH-A induction. The pyruvate cannot then be fully converted into acetyl-CoA and enter the TCA cycle. The entry of glucose into the TCA cycle is modulated by the pyruvate dehydrogenase complex (PDH). A decrease in PDH inhibits the activity of the mitochondria in several cancers []. In tumor cells, the activation of the WNT/β-catenin pathway enhances aerobic glycolysis []. PDK-1 is activated in vitro and in living colon tumor cells [] and there is a decrease in the conversion of pyruvate into acetyl-CoA in mitochondria []. PDK-1, LDH-A and MCT-1 are stimulated in cancer cells [,]. c-Myc and cyclin D1 also stimulate aerobic glycolysis []. The activation of c-Myc and PI3K/Akt signaling leads to the stimulation of HIF-1α activity, which inhibits glucose entry into the TCA cycle [,]. The stimulation of HIF-1α increases the expression of Glut, HK, PK, PDK-1 and LDH-A [,,]. Glut allows the entry of glucose into the cytoplasm where glycolysis ensues. HK phosphorylates glucose during the first stage of glycolysis. PK controls the production of pyruvate during the last stage of glycolysis. PDH stimulates the entry of pyruvate into the oxidative phosphorylation process and thus the tricarboxylic acid (TCA) cycle within the mitochondria. Activation of HIF-1α stimulates PDK-1, inactivating PDH. The stimulation of LDH-A leads to the conversion of pyruvate into lactate. Abbreviations: GSK: glycogen synthase kinase, DSH: disheveled, APC: adenomatous polyposis coli, HIF: hypoxic inducible factor, RTK: tyrosine kinase receptor, Glut: glucose transporter, HK: hexokinase, PKM2: pyruvate kinase M2, LDH: lactate dehydrogenase, PDK: pyruvate dehydrogenase kinase, TCA: tricarboxylic cycle.

Automatic matches of the figure's words to Homo sapiens gene names (unchecked): LDHA, PIN1, LRP6, LRP5, APC, GSK3B, CTNNB1
Automatic matches of the figure's words to Mus musculus gene names (unchecked): Ldha, Hk, Hif1a, Pin1, Lrp6, Lrp5, Apc, Ctnnb1, Myc
